Organism: Neospora caninum Liverpool
Source: Library of Apicomplexan Metabolic Pathways (LAMP)

Enzymes:
- Choline dehydrogenase; EC Number: 1.1.99.1; Gene id: NCLIV_057150
- Betaine aldehyde dehydrogenase; EC Number: 1.2.1.8; Gene id: NCLIV_005550
- Phosphoethanolamine N-methyltransferase; EC Number: 2.1.1.103; Gene id: NCLIV_000800
- Choline kinase; EC Number: 2.7.1.32; Gene id: NCLIV_009640
- Choline-phosphate cytidylyltransferase; EC Number: 2.7.7.15; Gene id: NCLIV_059380
- Diacylglycerol choline phosphotransferase; EC Number: 2.7.8.2; Gene id: NCLIV_006960
- Diacylglycerol choline phosphotransferase; EC Number: 2.7.8.2; Gene id: NCLIV_025720
- Diacylglycerol choline phosphotransferase; EC Number: 2.7.8.2; Gene id: NCLIV_029590
- Phospholipase A2; EC Number: 3.1.1.4; Gene id: NCLIV_008710
- Phospholipase A2; EC Number: 3.1.1.4; Gene id: NCLIV_031630
- Phospholipase A2; EC Number: 3.1.1.4; Gene id: NCLIV_049240
- Lysophospholipase; EC Number: 3.1.1.5; Gene id: NCLIV_044560
- Lysophospholipase; EC Number: 3.1.1.5; Gene id: NCLIV_046570
- Phospholipase C; EC Number: 3.1.4.3; Gene id: NCLIV_064970
- Glycerophosphodiester phosphodiesterase; EC Number: 3.1.4.46; Gene id: NCLIV_024660
- Glycerophosphodiester phosphodiesterase; EC Number: 3.1.4.46; Gene id: NCLIV_029010
- SEC14; EC Number: none; Gene id: NCLIV_008680
- SEC14; EC Number: none; Gene id: NCLIV_022520
- SEC14; EC Number: none; Gene id: NCLIV_050900

Pathway name: Phosphatidylcholine metabolism

Phospholipids are crucial components of the cell membrane bilayers. Most of these phospholipids are composed of a diglyceride (diacylglycerol) moiety, a phosphate group and a simple organic molecule such as choline, serine or ethanolamine. The anionic phosphate group and polar groups such as choline forms the hydrophilic head and the fatty acid chains in diacylglycerol forms the hydrophobic tails in the membrane bilayer. A phospholipid with choline as simple organic molecule is phosphatidylcholine and it is also known as lecithin.
Coccidians such as Toxoplasma gondii and Neospora caninum can de novo synthesise phospholipids such as phosphatidylcholine, phosphatidylethanolamine and phosphatidylserine. Gupta et al has quantified the composition of different phospholipids in free T. gondii parasites. According to this, the most abundant phospholipid is phosphatidylcholine (75%) and it is followed by phosphatidylethanolamine (10%). Other phospholipids quantified are phosphatidylinositol (7.5%), phosphatidylserine (6%) and phosphatidate (1%) [1]. This study also demonstrated that phosphatidylcholine is de novo synthesised from choline acquired from the medium. The phosphatidylcholine synthesis is doubled in intracellular type medium when compared to the extracellular type medium. The presence of de novo biosynthesis pathway is also confirmed by measuring the specific activity of the terminal enzyme, diacylglycerol-choline phosphotransferase. In addition, the treatment with choline analogue, dimethyl-ethanolamine has resulted in reduced phosphatidylcholine production and has slowed down growth and division of T. gondii parasites. This reduced level of progeny is due to its inability to produce cell membranes. It also showed the de novo synthesis of phosphatidylethanolamine from ethanolamine in medium. There was no significant methylation of phosphatidylethanolamine to phosphatidylcholine observed even with addition of co-substrate S-adenosylmethionine in the medium [1]. Although one of the two enzymes required for this methylation (2.1.1.71) is absent (phosphatidylethanolamine and phosphatidylserine metabolism), the enzyme phosphoethanolamine N-methyl transferase (converts phosphoethanolamine to choline phosphate) is present in T. gondii and N. caninum genomes. The enzymes which catalyse breakdown of phosphatidylcholine and enzymes which synthesise betaine from choline are also present in these Coccidian genomes. Of these enzymes, the enzymes which catalyse betaine synthesis are absent in Plasmodium falciparum. Other than these, all the enzymes in T. gondii and N. caninum are also present in P. falciparum.

Sources and fates of metabolites:
- substrate O-Phosphoethanolamine, from Phosphatidylethanolamine and phosphatidylserine metabolism
- product Phosphatidylcholine, used in Phosphatidylethanolamine and phosphatidylserine metabolism
- substrate S-adenosylmethionine, from Methionine metabolism
- product S-adenosylhomocysteine, used in Methionine metabolism
- substrate Choline, from Host
- product Betaine, used in Host
- substrate 1,2-Diacylglycerol, from Phosphatidylethanolamine and phosphatidylserine metabolism, Inositol phosphate metabolism
